MNXR130848: carboxypeptidase A

Reaction: N-(4-Methoxyphenylazoformyl)-L-phenylalanine + H2O = N-4-Methoxyphenylazoformate + L-phenylalanine
Not balanced or not checked.
Compounds:
- N-(4-Methoxyphenylazoformyl)-L-phenylalanine (MNXM168402; sabiorkM:27084)
- H2O (WATER; mnx:WATER), H2O, charge 0, SMILES [H]O[H]
- N-4-Methoxyphenylazoformate (MNXM168408; sabiorkM:27083)
- L-phenylalanine (MNXM741664; chebi:58095), C9H11NO2, charge 0, SMILES [NH3+][C@@H](CC1=CC=CC=C1)C(=O)[O-]
EC numbers: 3.4.17.1 (carboxypeptidase A)

The same reaction in each source database:
- SABIO-RK 11847: H2O + N-(4-Methoxyphenylazoformyl)-L-phenylalanine = L-Phenylalanine + N-4-Methoxyphenylazoformate
